One subsystem of OptFlux repository model iAK692, a genome-scale metabolic model of an organism that the file does not name: 2 reactions.

1. Sulfate transport via diffusion (extracellular to periplasm)
   SO4 [cytosol] <=> SO4 [extra_organism]

Boundary reactions, extra_organism, enters the system: SO4.

Subsystem: Sulfate exchange